Relations of Homo sapiens CNDP2 in Comparative Toxicogenomics Database, through Pathway Commons
Gene-to-gene relations here were derived automatically, often by joining two papers through a shared chemical. They need not mean that one gene acts on the other.

CNDP2 has its expression controlled by INS [PMID 28628672].
CNDP2 is affected by 17beta-hydroxy-17-methylestra-4,9,11-trien-3-one [PMID 17152098, 17220478]; 2,4,6-tribromophenol [PMID 31675489]; 3-isobutyl-1-methyl-7H-xanthine [PMID 28628672]; 4,4'-sulfonyldiphenol [PMID 28628672, 34186270]; Bisphenol B [PMID 34186270]; CGP 52608 [PMID 28238834]; Resveratrol [PMID 23557933]; atrazine [PMID 22378314, 22982499]; benzo[a]pyrene [PMID 27901495]; bisphenol A [PMID 34186270]; bisphenol F [PMID 28628672, 34186270]; caffeine [PMID 35688186]; chloropicrin [PMID 26352163]; cobalt dichloride [PMID 17553155, 19376846]; cyclosporin A [PMID 21163907]; decabromodiphenyl ether [PMID 31675489]; dexamethasone [PMID 28628672]; diazinon [PMID 22964155]; dicrotophos [PMID 28302478]; indometacin [PMID 28628672]; isotretinoin [PMID 20436886]; ivermectin [PMID 32959892]; lead(0) [PMID 19921347]; paracetamol [PMID 21420995]; progesterone [PMID 21540246].
CNDP2 is affected by quinoline [PMID 18645022]; temozolomide [PMID 31758290]; urethane [PMID 28818685]; valproic acid [PMID 15901671, 19136453, 23179753, 24383497, 25979313, 29154799].
CNDP2 is in a complex with NDRG1; RORA.